uncharacterized protein
KEGG ortholog K07054

[Functional classification]
* KEGG Orthology (KO) > Not Included in Pathway or Brite > Poorly characterized > Function unknown

[Genes in model organisms]
* Escherichia coli K-12 MG1655: ypfJ
* Mycobacterium tuberculosis H37Rv: Rv2575
* Pseudomonas aeruginosa PAO1: PA4717

[Cross-references]
* COG: COG2321
